Reaction: hexanoyl-CoA + O2 = (2E)-hexenoyl-CoA + H2O2
Mass and charge balanced.
Compounds:
- hexanoyl-CoA (MNXM1103616; chebi:62620), C27H42N7O17P3S, charge -4, SMILES CCCCCC(=O)SCCNC(=O)CCNC(=O)[C@H](O)C(C)(C)COP(=O)([O-])OP(=O)([O-])OC[C@H]1O[C@@H](N2C=NC3=C2N=CN=C3N)[C@H](O)[C@@H]1OP(=O)([O-])[O-]
- O2 (MNXM735438; chebi:15379), O2, charge 0, SMILES O=O
- (2E)-hexenoyl-CoA (MNXM1104717; chebi:62077), C27H40N7O17P3S, charge -4, SMILES CCC/C=C/C(=O)SCCNC(=O)CCNC(=O)[C@H](O)C(C)(C)COP(=O)([O-])OP(=O)([O-])OC[C@H]1O[C@@H](N2C=NC3=C2N=CN=C3N)[C@H](O)[C@@H]1OP(=O)([O-])[O-]
- H2O2 (MNXM732620; chebi:16240), H2O2, charge 0, SMILES [H]OO[H]

The same reaction in each source database:
- BiGG: Hydrogen peroxide + Trans-Hex-2-enoyl-CoA = O2 O2 + Hexanoyl-CoA (n-C6:0CoA)
- Rhea: hexanoyl-CoA + O2 = (2E)-hexenoyl-CoA + H2O2
- SABIO-RK: O2 + Hexanoyl-CoA = H2O2 + trans-Hex-2-enoyl-CoA
- ModelSEED: O2 + Hexanoyl-CoA = H2O2 + (2E)-Hexenoyl-CoA
- VMH: O2 + Hexanoyl-CoA (n-C6:0CoA) => Hydrogen peroxide + trans-Hex-2-enoyl-CoA

Names: Acyl Coenzyme A Oxidase; acyl-CoA oxidase; ACYL-COA-OXIDASE-RXN.x.metaexp.CPD0-2121_HEXANOYL-COA; acyl coenzyme A oxidase; acyl-CoA:oxygen 2-oxidoreductase; fatty acyl-CoA oxidase; fatty acyl-coenzyme A oxidase; ACYL-COA-OXIDASE-RXN.c.metaexp.CPD0-2121_HEXANOYL-COA
EC numbers: 1.3.3.6 (acyl-CoA oxidase)
Source identifiers: BiGG HMR_3098, Rhea 40311, SABIO-RK 9568, ModelSEED rxn31260, ModelSEED rxn35693, VMH HMR_3098
MetaNetX MNXR127546
